Organism: Arabidopsis thaliana

Receptors in cell-cell communication lists:
1. PIP1B: listed by PlantPhoneDB; from BIOGRID
2. PIP2A: listed by PlantPhoneDB; from BIOGRID

Ligand: AT2G38380